Candidate Homo sapiens genes, from OCR of the figure and alias matching: STAT5A, RBM8A, STAT3, NCOR2, NR3C1, NCOA1, CREBBP, RELA

Caption: Ingenuity pathway analysis of the 10-edge pattern subgraph showing cancer-associated interactions among its nodes. The edges represent both physical (direct) and regulatory (indirect) relationships.
Paper: Mining functional subgraphs from cancer protein-protein interaction networks. Ru Shen, et al. BMC Syst Biol. 2012;6(Suppl 3):S2-S2. PMC3524085, F7
Pathway figure: Ingenuity pathway analysis of the 10-edge pattern subgraph showing cancer-associated interactions among its nodes
